RHEA:35367: (2E)-15-methylhexadecenoyl-CoA + NADPH + H(+) = isoheptadecanoyl-coA + NADP(+)

Left side:
- (2E)-15-methylhexadecenoyl-CoA [(E)-isoheptadec-2-enoyl-CoA(4−)]: CHEBI:71462; formula C38H62N7O17P3S, charge -4; SMILES CC(C)CCCCCCCCCCC/C=C/C(=O)SCCNC(=O)CCNC(=O)[C@H](O)C(C)(C)COP(=O)([O-])OP(=O)([O-])OC[C@H]1O[C@@H](n2cnc3c(N)ncnc32)[C@H](O)[C@@H]1OP(=O)([O-])[O-]
- NADPH [NADPH(4−)]: CHEBI:57783; formula C21H26N7O17P3, charge -4; SMILES NC(=O)C1=CN([C@@H]2O[C@H](COP(=O)([O-])OP(=O)([O-])OC[C@H]3O[C@@H](n4cnc5c(N)ncnc54)[C@H](OP(=O)([O-])[O-])[C@@H]3O)[C@@H](O)[C@H]2O)C=CC1
- H(+) [hydron]: CHEBI:15378; formula H, charge 1; SMILES [H+]
Right side:
- isoheptadecanoyl-coA [isoheptadecanoyl-CoA(4−)]: CHEBI:71461; formula C38H64N7O17P3S, charge -4; SMILES CC(C)CCCCCCCCCCCCCC(=O)SCCNC(=O)CCNC(=O)[C@H](O)C(C)(C)COP(=O)([O-])OP(=O)([O-])OC[C@H]1O[C@@H](n2cnc3c(N)ncnc32)[C@H](O)[C@@H]1OP(=O)([O-])[O-]
- NADP(+) [NADP(3−)]: CHEBI:58349; formula C21H25N7O17P3, charge -3; SMILES NC(=O)c1ccc[n+]([C@@H]2O[C@H](COP(=O)([O-])OP(=O)([O-])OC[C@H]3O[C@@H](n4cnc5c(N)ncnc54)[C@H](OP(=O)([O-])[O-])[C@@H]3O)[C@@H](O)[C@H]2O)c1
Reaction SMILES (left to right): CC(C)CCCCCCCCCCC/C=C/C(=O)SCCNC(=O)CCNC(=O)[C@H](O)C(C)(C)COP(=O)([O-])OP(=O)([O-])OC[C@H]1O[C@@H](N2C=NC3=C2N=CN=C3N)[C@H](O)[C@@H]1OP(=O)([O-])[O-].NC(=O)C1=CN([C@@H]2O[C@H](COP(=O)([O-])OP(=O)([O-])OC[C@H]3O[C@@H](N4C=NC5=C4N=CN=C5N)[C@H](OP(=O)([O-])[O-])[C@@H]3O)[C@@H](O)[C@H]2O)C=CC1.[H+]>>CC(C)CCCCCCCCCCCCCC(=O)SCCNC(=O)CCNC(=O)[C@H](O)C(C)(C)COP(=O)([O-])OP(=O)([O-])OC[C@H]1O[C@@H](N2C=NC3=C2N=CN=C3N)[C@H](O)[C@@H]1OP(=O)([O-])[O-].NC(=O)C1=CC=C[N+]([C@@H]2O[C@H](COP(=O)([O-])OP(=O)([O-])OC[C@H]3O[C@@H](N4C=NC5=C4N=CN=C5N)[C@H](OP(=O)([O-])[O-])[C@@H]3O)[C@@H](O)[C@H]2O)=C1
Status: approved, chemically balanced.
Gene Ontology function: GO:0019166 trans-2-enoyl-CoA reductase (NADPH) activity
Specific form of: a long-chain (2E)-enoyl-CoA + NADPH + H(+) = a long-chain 2,3-saturated fatty acyl-CoA + NADP(+) (RHEA:87663)
